Complex: SCF(TIR1) ubiquitin ligase complex, variant CUL1-RBX1A-ASK18
Organism: Arabidopsis thaliana
Complex Portal accession: CPX-1531
Also called: CRL1 complex; Cullin-RING Ligase 1 complex; Cullin-RING ubiquitin Ligase 1 complex; Cullin-Really Interesting New Gene E3 Ligase 1; Cullin-RING E3 ubiquitin ligase 1; SCF-TIR1 ubiquitin-ligase complex
Assembly: Heterotetramer

SCF-TIR1 is a member of the SCF (Skp1-Cullin-F-box) E3 ubiquitin ligase family, which catalyse the last step of ubiquitination cascade, promoting transfer of ubiquitin from an E2 enzyme to form a covalent bond with a substrate lysine. It perceives auxin signal and degrades Aux/IAA transcription repressors.

Properties: CUL1/is elongated and functions as a scaffold in the complex. ASK18 binds to the N-terminal region of CUL1 and acts as an adapter recruiting the F-box protein TIR1 which binds to indole-3-acetic acid (IAA) and the substrate, Aux/IAA transcription repressors. RBX1A binds to the C-terminal cullin-homology domain of CUL1 and recruits E2 enzyme. The leucine-rich repeat domain of TIR1 contains an inositol hexakisphosphate co-factor and recognizes auxin and the Aux/IAA polypeptide substrate through a single surface pocket. Anchored to the base of the TIR1 pocket, auxin binds to a partially promiscuous site. Docked on top of auxin, the Aux/IAA substrate peptide occupies the rest of the TIR1 pocket and completely encloses the hormone-binding site. By filling in a hydrophobic cavity at the protein interface, auxin enhances the TIR1-substrate interactions by acting as a molecular glue.

Gene Ontology: response to auxin (GO:0009733); SCF ubiquitin ligase complex (GO:0019005); auxin-activated signaling pathway (GO:0009734)

Components:
- myo-inositol hexakisphosphate (CHEBI:17401), 1 copy
- zinc(2+) (CHEBI:29105), 3 copies
- TIR1 (Protein TRANSPORT INHIBITOR RESPONSE 1, UniProt Q570C0), 1 copy
- RBX1A (RING-box protein 1a, UniProt Q940X7), 1 copy
- CUL1 (Cullin-1, UniProt Q94AH6), 1 copy
- ASK18 (SKP1-like protein 18, UniProt Q9SY65), 1 copy

Ligands: indole-3-acetic acid (IAA) (CHEBI:16411)
EC: 2.3.2.27
Evidence: biological system reconstruction evidence based on inference from background scientific knowledge used in manual assertion (ECO:0005547)
References: PMID 17410169, PMID 21554755